Organisms with evidence: Arabidopsis thaliana col, Arabidopsis thaliana Ws, Chlamydomonas reinhardtii Traceable author statement to experimental support [Terashima11], Nicotiana tabacum, Synechococcus elongatus PCC 7942, Synechocystis sp. PCC 6803
Source: MetaCyc

Reactions in order:
1. 3-phospho-D-glycerate + ATP <=> 3-phospho-D-glyceroyl phosphate + ADP (EC 2.7.2.3)
   enzyme: phosphoglycerate kinase [Homo sapiens], encoded by PGK2 (P07205); located in cytosol
   enzyme: phosphoglycerate kinase [Escherichia coli], encoded by pgk (b2926); cofactors: Mg2+; located in cytosol
   enzyme: phosphoglycerate kinase [Candida boidinii], encoded by PGK (Q5KTR2)
   enzyme: phosphoglycerate kinase [Thermotoga maritima], encoded by pgk (TM_0689); located in cytosol
   enzyme: 3-phosphoglycerate kinase, gene not recorded (protein cytosolic 3-phosphoglycerate kinase); inhibited by ATP
   enzyme: phosphoglycerate kinase [Mycoplasma pneumoniae], encoded by pgk (MPN_429); located in cytosol
   enzyme: phosphoglycerate kinase [Homo sapiens], encoded by PGK1 (MIG10)
   enzyme: 3-phosphoglycerate kinase [Spinacia oleracea], encoded by PGK1 (P29409); inhibited by ATP; located in chloroplast
   enzyme: phosphoglycerate kinase [Lactobacillus delbrueckii], encoded by pgk (O32756)
   enzyme: phosphoglycerate kinase [Synechocystis sp. PCC 6803], encoded by pgk; located in cytosol
   follows step 13
2. 3-phospho-D-glyceroyl phosphate + NADPH + H+ => D-glyceraldehyde 3-phosphate + phosphate + NADP+ (EC 1.2.1.13)
   enzyme: glyceraldehyde-3-phosphate dehydrogenase [Arabidopsis thaliana], encoded by GapA-1 (At3g26650)
3. D-glyceraldehyde 3-phosphate <=> glycerone phosphate (EC 5.3.1.1)
   enzyme: triosephosphate isomerase [Lactococcus lactis], encoded by tpiA (LL1134)
   enzyme: D-glyceraldehyde-3-phosphate aldose-ketose-isomerase [Methanocaldococcus jannaschii], encoded by tpiA (MJ1528)
   enzyme: triosephosphate isomerase [Lactobacillus delbrueckii], encoded by tpiA (O32757)
   enzyme: triose phosphate isomerase, gene not recorded (protein cytosolic triose phosphate isomerase); inhibited by β-D-fructose 1,6-bisphosphate, 2-phosphoglycolate, succinate, ATP, citrate, 2-phospho-D-glycerate (competitive), 2,3-diphospho-D-glycerate (competitive), β-D-glucose 6-phosphate, β-D-fructofuranose 6-phosphate, 3-phospho-D-glycerate (competitive), α-D-glucopyranose 1-phosphate, phosphoenolpyruvate (competitive), chloroacetol-phosphate (irreversible)
   enzyme: triosephosphate isomerase [Methanothermobacter thermautotrophicus], encoded by tpiA (MTH_1041)
   enzyme: triosephosphate isomerase [Thermotoga maritima], encoded by pgk (TM_0689); located in cytosol
   enzyme: triosephosphate isomerase [Synechocystis sp. PCC 6803], encoded by tpiA (Q95554)
   enzyme: triosephosphate isomerase [Homo sapiens], encoded by TPI1 (P60174)
   enzyme: triose phosphate isomerase [Pyrococcus woesei], encoded by tpiA (P62003)
   enzyme: triosephosphate isomerase [Mycoplasma pneumoniae], encoded by tpiA (MPN_629)
   enzyme: triosephosphate isomerase, gene not recorded (protein cytosolic triosephosphate isomerase); inhibited by iodoacetate, arsenate (competitive), 2-phosphoglycolate (competitive), copper sulfate, p-hydroxymercuribenzoate
   enzyme: triose-phosphate isomerase [Arabidopsis thaliana], encoded by CTIMC (At3g55440); inhibited by glutathione disulfide
   enzyme: triosephosphate isomerase, gene not recorded (protein plastidic triosephosphate isomerase); inhibited by p-hydroxymercuribenzoate, copper sulfate, iodoacetate, arsenate (competitive), 2-phospho-D-glycerate (competitive)
   enzyme: triose-phosphate isomerase [Escherichia coli], encoded by tpiA (b3919); inhibited by 2-phosphoglycolate (competitive); located in cytosol
4. glycerone phosphate + D-glyceraldehyde 3-phosphate <=> β-D-fructose 1,6-bisphosphate (EC 4.1.2.13)
   enzyme: fructose-1,6-bisphosphate aldolase, gene not recorded (protein cytosolic fructose-bisphosphate aldolase)
   enzyme: D-fructose-1,6-bisphosphate D-glyceraldehyde-3-phosphate-lyase (glycerone-phosphate-forming) [Methanocaldococcus jannaschii], encoded by MJ1585
   enzyme: fructose-1,6-bisphosphate aldolase, gene not recorded (protein fructose-1,6-bisphosphate aldolase subunit); inhibited by D-ribose 5-phosphate (competitive), AMP (competitive), ADP (competitive), ATP
   enzyme: fructose bisphosphate aldolase, gene not recorded (protein fructose bisphosphate aldolase subunit); inhibited by EDTA
   enzyme: fructose-bisphosphate aldolase [Homo sapiens], encoded by ALDOC (P09972), ALDOA (P04075)
   enzyme: fructose-1,6-bisphosphate aldolase [Spinacia oleracea], encoded by FBA2 (P16096); located in chloroplast
   enzyme: fructose-1,6-bisphosphate aldolase, gene not recorded; activated by D-ribose 5-phosphate; inhibited by L-dehydro-ascorbate, phosphoenolpyruvate, D-gluconate 6-phosphate
   enzyme: fructose-bisphosphate aldolase, gene not recorded
   enzyme: fructose bisphosphate aldolase [Escherichia coli], encoded by fbaA (b2925); cofactors: Zn2+; activated by ammonium, K+; inhibited by Ni2+, EDTA; located in cell wall (sensu Gram-negative Bacteria), inner membrane (sensu Gram-negative Bacteria), cytosol
   enzyme: fructose-1,6-bisphosphate aldolase [Methanocaldococcus jannaschii], encoded by aroA' (MJ0400)
   enzyme: fructose-bisphosphate aldolase, gene not recorded; cofactors: Zn2+
   enzyme: fructose-1,6-bisphosphate aldolase [Spinacia oleracea], encoded by FBA1 (P29356); located in cytosol
   enzyme: fructose-bisphosphate aldolase [Escherichia coli], encoded by fbaB (b2097); activated by citrate; inhibited by borohydride (irreversible); located in cytosol
   enzyme: fructose-1,6-bisphosphate aldolase [Pyrococcus furiosus], encoded by fba (PF1956); activated by citrate
   enzyme: D-fructose 1,6-bisphosphate aldolase, gene not recorded (protein fructose-1,6-biphosphate aldolase); inhibited by glycerone phosphate (competitive)
   enzyme: fructose-bisphosphate aldolase [Mycoplasma pneumoniae], encoded by fba (MPN_025)
   enzyme: fructose-bisphosphate aldolase [Homo sapiens], encoded by ALDOB (P05062); located in cytoplasm
   enzyme: fructose-bisphosphate aldolase [Enterococcus faecalis], encoded by fba
   enzyme: fructose-bisphosphate aldolase [Synechocystis sp. PCC 6803], encoded by fbaA (sll0018), fbaB (slr0943)
5. β-D-fructose 1,6-bisphosphate + H2O => β-D-fructofuranose 6-phosphate + phosphate (EC 3.1.3.11)
   enzyme: fructose-1,6-bisphosphatase [Arabidopsis thaliana], encoded by FINS1 (At1g43670); located in cytoplasm, nucleus
   enzyme: fructose-1,6-bisphosphatase [Escherichia coli], encoded by fbp (b4232); cofactors: Mg2+; activated by sulfate, citrate, phosphoenolpyruvate; inhibited by β-D-glucose 6-phosphate, β-D-fructose 2,6-bisphosphate (competitive), phosphoenolpyruvate, AMP (noncompetitive); located in cytosol
   enzyme: fructose-1,6-bisphosphatase [Homo sapiens], encoded by FBP1 (P09467), FBP2 (O00757)
   enzyme: fructose 1,6-bisphosphatase [Synechocystis sp. PCC 6803], encoded by slr2094; inhibited by AMP
   enzyme: fructose-1,6-bisphosphatase [Escherichia coli], encoded by glpX (b3925); cofactors: Mn2+; activated by phosphoenolpyruvate; inhibited by phosphate (competitive), ADP, Li+; located in cytosol
   enzyme: fructose 1,6-bisphosphatase [Arabidopsis thaliana], encoded by HCEF1 (At3g54050); located in chloroplast stroma, chloroplast
   enzyme: fructose-1,6-biphosphate phosphatase [Escherichia coli], encoded by phoA (b0383); located in periplasm (sensu Gram-negative Bacteria)
   enzyme: fructose 1,6-bisphosphatase [Escherichia coli], encoded by ybhA (b0766); cofactors: Mg2+; located in cytosol
   enzyme: fructose-1,6-bisphosphatase [Escherichia coli], encoded by yggF (b2930); cofactors: Mn2+; activated by L-dithiothreitol; inhibited by phosphate, Li+, potassium chloride, ATP; located in cytosol
   enzyme: fructose 1,6-bisphosphatase [Synechocystis sp. PCC 6803], encoded by fbp (slr0952)
6. β-D-fructofuranose 6-phosphate + D-glyceraldehyde 3-phosphate <=> D-erythrose 4-phosphate + D-xylulose 5-phosphate (EC 2.2.1.1)
   enzyme: D-fructose 6-phosphate:D-glyceraldehyde-3-phosphate glycolaldehydetransferase, gene not recorded (protein transketolase)
   enzyme: transketolase [Escherichia coli], encoded by tktA (b2935); cofactors: thiamine diphosphate, Mn2+; inhibited by superoxide (irreversible); located in cytosol
   enzyme: transketolase [Mycoplasma pneumoniae], encoded by tktA (MPN_082); cofactors: thiamine diphosphate
   enzyme: transketolase [Escherichia coli], encoded by tktB (b2465); located in cytosol
   enzyme: D-fructose 6-phosphate:D-glyceraldehyde-3-phosphate glycolaldehydetransferase [Synechocystis sp. PCC 6803], encoded by tktA
7. D-sedoheptulose 1,7-bisphosphate <=> glycerone phosphate + D-erythrose 4-phosphate (EC 4.1.2.13)
   enzyme: sedoheptulose-1,7-bisphosphate aldolase, gene not recorded
   enzyme: sedoheptulose-1,7-bisphosphate aldolase, gene not recorded; cofactors: Zn2+
   enzyme: sedoheptulose bisphosphate aldolase [Escherichia coli], encoded by fbaA (b2925); located in cell wall (sensu Gram-negative Bacteria), inner membrane (sensu Gram-negative Bacteria), cytosol
   enzyme: sedoheptulose-1,7-bisphosphate aldolase [Synechocystis sp. PCC 6803], encoded by fbaA (sll0018), fbaB (slr0943)
   follows step 3
8. H2O + D-sedoheptulose 1,7-bisphosphate => D-sedoheptulose 7-phosphate + phosphate (EC 3.1.3.37)
   enzyme: sedoheptulose bisphosphatase [Synechocystis sp. PCC 6803], encoded by slr2094; inhibited by AMP
9. D-sedoheptulose 7-phosphate + D-glyceraldehyde 3-phosphate <=> D-ribose 5-phosphate + D-xylulose 5-phosphate (EC 2.2.1.1)
   enzyme: sedoheptulose-7-phosphate:D-glyceraldehyde-3-phosphate glycoaldehyde transferase, gene not recorded (protein transketolase)
   enzyme: transketolase [Escherichia coli], encoded by tktB (b2465); located in cytosol
   enzyme: transketolase [Escherichia coli], encoded by tktA (b2935); cofactors: thiamine diphosphate, Mn2+, Mg2+; inhibited by aldehydo-D-arabinose 5-phosphate (competitive), 2'-methoxythiamine pyrophosphate; located in cytosol
   enzyme: sedoheptulose-7-phosphate:D-glyceraldehyde-3-phosphate glycoaldehyde transferase [Synechocystis sp. PCC 6803], encoded by tktA
10. D-xylulose 5-phosphate <=> D-ribulose 5-phosphate (EC 5.1.3.1)
   enzyme: ribulose-phosphate 3-epimerase [Mycoplasma pneumoniae], encoded by rpe (MPN_251)
   enzyme: ribulose phosphate 3-epimerase, gene not recorded
   enzyme: pentose-5-phosphate 3-epimerase, gene not recorded
   enzyme: ribulose-phosphate 3-epimerase [Escherichia coli], encoded by rpe (b3386); cofactors: Fe2+; located in cytosol
   enzyme: pentose-5-phosphate 3-epimerase [Synechocystis sp. PCC 6803], encoded by rpe
   enzyme: pentose-5-phosphate 3-epimerase [Escherichia coli], encoded by rpe
   follows step 6
11. D-ribose 5-phosphate <=> D-ribulose 5-phosphate (EC 5.3.1.6)
   enzyme: ribose-5-phosphate isomerase A [Escherichia coli], encoded by rpiA (b2914); inhibited by aldehydo-D-arabinose 5-phosphate, AMP; located in cytosol
   enzyme: ribose 5-phosphate isomerase, gene not recorded
   enzyme: ribose-5-phosphate isomerase [Escherichia coli], encoded by rpiB (b4090); inhibited by iodoacetate; located in cytosol
   enzyme: ribose 5-phosphate isomerase [Synechocystis sp. PCC 6803], encoded by rpiA
   follows step 9
12. D-ribulose 5-phosphate + ATP <=> H+ + D-ribulose-1,5-bisphosphate + ADP (EC 2.7.1.19)
   enzyme: phosphoribulokinase, gene not recorded
   enzyme: phosphoribulokinase [Arabidopsis thaliana], encoded by PRK (At1g32060)
   enzyme: phosphoribulokinase [Synechocystis sp. PCC 6803], encoded by prk
   follows step 10
13. D-ribulose-1,5-bisphosphate + CO2 + H2O => 2 3-phospho-D-glycerate + 2 H+ (EC 4.1.1.39)
   enzyme: ribulose bisphosphate carboxylase [Arabidopsis thaliana], encoded by RBCS-3B (At5g38410) + RBCL (AtCg00490), RBCL (AtCg00490) + RBCS-1A (At1g67090), RBCS-2B (At5g38420) + RBCL (AtCg00490), RBCS-1B (At5g38430) + RBCL (AtCg00490)
   enzyme: ribulose bisphosphate carboxylase [Synechocystis sp. PCC 6803], encoded by cbbS (slr0012) + cbbL (slr0009); activated by Mg2+ (allosteric)
   enzyme: ribulose bisphosphate carboxylase [Rhodospirillum rubrum], encoded by cbbM (P04718); cofactors: Mg2+
   enzyme: ribulose bisphosphate carboxylase [Thermococcus kodakarensis], encoded by rbcL (TK2290)

Genes (44): PGK2, pgk, PGK, PGK1, GapA-1, tpiA, TPI1, CTIMC, MJ1585, ALDOC, FBA2, ALDOA, fbaA, aroA', FBA1, fbaB, fba, ALDOB, FINS1, fbp, FBP1, slr2094, FBP2, glpX, HCEF1, phoA, ybhA, yggF, tktA, tktB, rpe, rpiA, rpiB, PRK, prk, RBCS-3B, RBCL, cbbS, cbbL, RBCS-1A, RBCS-2B, RBCS-1B, cbbM, rbcL

This is the pathway Calvin-Benson-Bassham cycle

Identifier: CALVIN-PWY
Synonyms: photosynthetic dark reactions; photosynthetic CO2 fixation; reductive pentose phosphate pathway; Calvin cycle; photosynthesis - dark reaction; carbon fixation; Calvin-Benson cycle
Pathway class: Autotrophic CO2 Fixation; Sugar Biosynthesis
Part of: oxygenic photosynthesis; 1-butanol autotrophic biosynthesis (engineered); photosynthetic 3-hydroxybutanoate biosynthesis (engineered)
Expected taxonomic range: Cyanobacteriota; Dictyochophyceae; Glaucocystophyceae; Chlorarachniophyceae; Raphidophyceae; Eustigmatophyceae; Dinophyceae; Chromerida; Bacillariophyta; Cryptophyta; Haptophyceae; Xanthophyceae; Chlorophyta; Euglenozoa; Rhodophyta; Phaeophyceae; Chrysophyceae; Bacteria; Viridiplantae
Key reactions: ribulose bisphosphate carboxylase
References: PMID 19325167, 21533645

Summary:
The Calvin cycle is the major CO2 fixation pathway, found in all in green plants and many autotrophic bacteria.

In this cycle, one CO2 molecule at a time is added to the acceptor molecule D-ribulose-1,5-bisphosphate (RuBP) generating two molecules of 3-phospho-D-glycerate. The 3-phospho-D-glycerate is then passed through a cyclic series of reactions in which the acceptor molecule (RuBP) is regenerated. Out of the six carbons present in two molecules of 3-phospho-D-glycerate, five are recycled and only one remains available for biosynthesis. Since in each turn of the cycle only one carbon atom is assimilated, the cycle must go through three turns to produce one molecule of 3-phospho-D-glycerate, or six turns to produce one molecule of a hexose sugar.

The Calvin cycle can be divided into three stages: fixation, reduction and regeneration.

In the first stage the reductive carboxylation of D-ribulose-1,5-bisphosphate (RuBP) is catalyzed by the the enzyme ribulose bisphosphate carboxylase (RubisCO), forming 2 molecules of 3-phospho-D-glycerate.

In the second stage these two molecules are phosphorylated to 1,3-bisphospho-D-glycerate and then reductively dephosphorylated to D-glyceraldehyde 3-phosphate. In three turns of the cycle 3 molecules of CO2 are fixed, and 6 molecules of D-glyceraldehyde 3-phosphate are formed. Out of these, one is diverted to biosynthetic pathways, while the other 5 are used up in the next stage.

The third stage is the most complicated one. It consists of a series of rearrangements that eventually regenerate RuBP. Some of the D-glyceraldehyde 3-phosphate molecules are converted to glycerone phosphate. D-glyceraldehyde 3-phosphate and glycerone phosphate are then condensed into fructose 1,6-bisphosphate which is dephosphorylated to β-D-fructofuranose 6-phosphate. β-D-fructofuranose 6-phosphate is then combined with another D-glyceraldehyde 3-phosphate molecule and cleaved into D-xylulose 5-phosphate (X5P) and D-erythrose 4-phosphate. The later is combined with glycerone phosphate forming D-sedoheptulose-1,7-bisphosphate, which is dephosphorylated to D-sedoheptulose 7-phosphate. D-sedoheptulose 7-phosphate is combined with D-glyceraldehyde 3-phosphate and is cleaved into a second D-xylulose 5-phosphate and a D-ribose 5-phosphate (R5P). Both of these are converted into D-ribulose 5-phosphate, which is finally phosphorylated to D-ribulose-1,5-bisphosphate, regenerating the key CO2-acceptor molecule.

During this cycle, especially during the day, 3-phospho-D-glycerate, glycerone phosphate, or D-glyceraldehyde 3-phosphate can be siphoned off and sent out to the cytosol via the triose phosphates transporter for sucrose biosynthesis I (from photosynthesis). Plants need to carefully control the carbon flux between this and competeing pathways to make sure that the Calvin cycle can proceed [PMID 19325167].
